Pathway figure: The Cytokinin Side Chain Commands Shooting
Paper: The Cytokinin Side Chain Commands Shooting. Jen Sheen. Dev Cell. ;27(4):10.1016/j.devcel.2013.11.008. PMC3887519, F1

Caption: Basal cytokinin levels are quantitatively essential for SAM (shoot apical meristem) and RAM (root apical meristem) activity and maintenance, and basic shoot and root development. High-level tZ is dispensable for root growth and development, but specifically promotes shoot growth. Bidirectional transport systems via xylem and phloem likely support the predominant shoot destination of tZ, tZR or tZRPs originated from either shoots or roots. (Inset) The cytokinin synthesis pathway is initiated by IPTs (adenosine phosphate-isopentenyltransferases) using DMAPP (dimethylallyl diphosphate) and ATP, ADP or AMP to generate iPRPs (iP riboside 5'-phosphates). CYP735A1/A2 convert iPRPs to tZRPs. LOGs (cytokinin nucleoside 5'monophosphate phosphoribohydrolase) release active cytokinins, N6-(Δ2-isopentenyl)adenine (iP) and trans-zeatin (tZ).
